A KEGG ortholog group

[Pathways]
* Toxoplasmosis (map05145)

[Functional classification]
* KEGG Orthology (KO) > Brite Hierarchies > Protein families: signaling and cellular processes > Pattern recognition receptors
* Pattern recognition receptors > Membrane-bound pattern recognition receptors > Toll-like receptors

This ortholog is toll-like receptor 11.
KEGG ortholog K14142
Symbol: TLR11

[Genes in model organisms]
* Mus musculus (house mouse): Tlr11
* Rattus norvegicus (rat): Tlr11

[References]
* Zhang D et al. A toll-like receptor that prevents infection by uropathogenic bacteria. Science 303:1522-6 (2004) doi:10.1126/science.1094351
